Curated chemical-gene interactions, Comparative Toxicogenomics Database
Organism: Rhipicephalus microplus

Interactions in context:
- the compound promotes the reaction [Tyramine results in increased activity of TYRR protein] (PMID 27986436)

Compound: isoeugenol (MeSH C036643)
